MIR483 (Homo sapiens): relations recorded in Comparative Toxicogenomics Database

MIR483 is affected by Silver [PMID 24974767]; benzo[a]pyrene [PMID 27901495]; decabromodiphenyl ether [PMID 34166751]; doxorubicin [PMID 26842497]; ethanol [PMID 21878650, 28545106]; methamidophos [PMID 30602960]; paracetamol [PMID 25092309, 28545106]; toluene [PMID 28245982]; triclosan [PMID 30510588]; valproic acid [PMID 29154799].